Organism: Saccharomyces cerevisiae S288C

## Subunits
Long-chain-fatty-acid--CoA ligase 2 (FAA2, UniProt P39518), EC 6.2.1.3. Esterification, concomitant with transport, of endogenous long-chain fatty acids into metabolically active CoA thioesters for subsequent degradation or incorporation into phospholipids. Preferentially acts on C9:0-C13:0 fatty acids although C7:0-C17:0 fatty acids are tolerated.
Very long-chain fatty acid transport protein (FAT1, UniProt P38225). May be involved in long-chain fatty acids uptake, and thus may play a pivotal role in regulating their accessibility prior to metabolic utilization. May play an important role in uptake of these hydrophobic compounds under conditions where fatty acid synthesis is compromised.
Long-chain-fatty-acid--CoA ligase 4 (FAA4, UniProt P47912), EC 6.2.1.3. Esterification, concomitant with transport, of exogenous long-chain fatty acids into metabolically active CoA thioesters for subsequent degradation or incorporation into phospholipids. Contributes, with FAA1, to the activation of imported myristate.
Long-chain-fatty-acid--CoA ligase 1 (FAA1, UniProt P30624), EC 6.2.1.3. Esterification, concomitant with transport, of exogenous long-chain fatty acids into metabolically active CoA thioesters for subsequent degradation or incorporation into phospholipids. It may supplement intracellular myristoyl-CoA pools from exogenous myristate. Preferentially acts on C12:0-C16:0 fatty acids with myristic and pentadecanic acid (C15:0) having the highest activities.
Long-chain-fatty-acid--CoA ligase 3 (FAA3, UniProt P39002), EC 6.2.1.3. Esterification, concomitant with transport, of endogenous long-chain fatty acids into metabolically active CoA thioesters for subsequent degradation or incorporation into phospholipids. This enzyme acts preferentially on C16 and C18 fatty acids with a cis-double bond at C-9-C-10.

## Reactions catalysed
Palmitic acid + Adenosine triphosphate + Coenzyme A => Adenosine monophosphate + Pyrophosphate + Palmityl-CoA

Enzyme or complex: Acyl-CoA synthase